Biochemical profiling of metabolomics in heavy metal-intoxicated impaired metabolism and its amelioration using plant-based bioactive compound
Biochemical profiling of metabolomics in heavy metal-intoxicated impaired metabolism and its amelioration using plant-based bioactive compound. Azka Yaqoob, et al. Front Mol Biosci. 2022;9:1029729. PMC9623090, F13

Metabolic pathway of valine, serine, threonine, lysine, glutamic acid, and asparagine. After metabolism, the final product of these amino acids enters the tricarboxylic acid (TCA) cycle.
